ATP5G2, ATP synthase, H+ transporting, mitochondrial Fo complex, subunit C2 (subunit 9) (Macaca mulatta)

Lipid-related gene in the LIPID MAPS Proteome Database (LMP013846). Gene ID 703751. UniProt F7H2N0.

Alternate names: ATP synthase, H+ transporting, mitochondrial Fo complex, subunit C2 (subunit 9); ATP synthase, H+ transporting, mitochondrial F0 complex, subunit C2 (subunit 9);
Map Location: chromosome:11
Similarity: Belongs to the ATPase C chain family.
KEGG pathways: Alzheimer's disease; F-type ATPase, eukaryotes; Huntington's disease; Metabolic pathways; Oxidative phosphorylation; Parkinson's disease
GO function: hydrogen ion transmembrane transporter activity (IEA); lipid binding (IEA)
GO process: ATP hydrolysis coupled proton transport (IEA); ATP synthesis coupled proton transport (IEA)
GO component: integral component of membrane (IEA); proton-transporting ATP synthase complex, coupling factor F(o) (IEA)
Domains: ATPase, F0 complex, subunit C; ATPase, F0 complex, subunit C, DCCD-binding site; V-ATPase proteolipid subunit C-like domain